ARC (activity-regulated cytoskeleton-associated protein)
Signalling relations curated in SPIKE. Organism: Homo sapiens.

- Interacts with: CASP8 (IP) [PMID 18245485]; KRT15 (IP) [PMID 16189514]; PIK3R6 (Y2H) [PMID 16189514]; NIF3L1 (Y2H) [PMID 16189514]; ARC (Y2H) [PMID 16189514]; ARC (Y2H) [PMID 16189514]